Elaeocarpidine
KEGG compound C10590

## Properties
Formula: C17H21N3
Exact mass: 267.1735
Mol weight: 267.37

## Cross-references
CAS: 20069-07-2
PubChem: 12773
KNApSAcK: C00002335
NIKKAJI: J244.522K
